CAPN7: pathway-derived functional interactions
Reactome functional interaction network. Organism: Homo sapiens.

- CAPN7 acts on [catalysis] HTT.